EC 2.1.1.137: arsenite methyltransferase (BRENDA) (part 2 of 2)
Reaction: S-adenosyl-L-methionine + arsenite = S-adenosyl-L-homocysteine + methylarsonate

Protein in Rhodopseudomonas palustris: gene arsM [Thomas 2007]; studied in [Qin 2006, Yuan 2008, Huang 2012]
Reaction and mechanism in Rhodopseudomonas palustris: S-adenosyl-L-methionine + arsenite = S-adenosyl-L-homocysteine + methylarsonate (reaction modelling, overview) [Thomas 2007]
Natural substrates and products in Rhodopseudomonas palustris: enzyme evolutionary analysis [Thomas 2007]; S-adenosyl-L-methionine + arsenite -> S-adenosyl-L-homocysteine + methylarsonate (methylation of environmental arsenic by conversion to soluble and gaseous methylated species is a detoxifying process that may contribute to global cycling of arsenic) [Qin 2006]; additional information; comment, then products: the enzyme is responsible for the removal of arsenic as the volatile arsines from the bacteria producing trimethylarsine via successive methylation (not stated) [Yuan 2008]; S-adenosyl-L-methionine + arsenite -> S-adenosyl-L-homocysteine + methylarsonate [Huang 2012]; S-adenosyl-L-methionine + methylarsonite -> S-adenosyl-L-homocysteine + dimethylarsinate [Huang 2012]
Substrates and products in Rhodopseudomonas palustris: S-adenosyl-L-methionine + arsenite -> S-adenosyl-L-homocysteine + methylarsonate (ArsM catalyzes the formation of a number of methylated intermediates from arsenite, with trimethylarsine as the end product) [Qin 2006]; the enzyme is responsible for the removal of arsenic as the volatile arsines from the bacteria producing trimethylarsine via successive methylation; products: (not stated) [Yuan 2008]
Cofactors in Rhodopseudomonas palustris: S-adenosyl-L-methionine [Thomas 2007, Yuan 2008]
Cloning in Rhodopseudomonas palustris: gene arsM, DNA and amino acid sequence determination and analysis, sequence comparisons, phylogenetic analysis, genotype-phenotype correlations for arsenic methylation and AS3MT [Thomas 2007]; wild-type ArsM and the C281/282S ArsMC2 variant, both with a His6 tag, are expressed in Escherichia coli [Qin 2006]; genes arsM and arsMC2, functional expression in enzyme-deficient Escherichia coli strain AW3110 [Yuan 2008]
Purification in Rhodopseudomonas palustris: recombinant enzyme [Qin 2006]
Names used in Rhodopseudomonas palustris: arsenic (+3 oxidation state) methyltransferase [Thomas 2007]; ArsM protein [Thomas 2007]; AS3MT [Thomas 2007]; ArsM [Qin 2006, Huang 2012]; AsIII S-adenosylmethionine methyltransferase [Yuan 2008]; arsenic (III) S-adenosylmethionine methyltransferase [Huang 2012]
Organism in Rhodopseudomonas palustris: genes arsM and arsMC2 [Yuan 2008]

Protein in Danio rerio: line ZF-1 [Hamdi 2012]
Substrates and products in Danio rerio: S-adenosyl-L-methionine + arsenite -> S-adenosyl-L-homocysteine + monomethylarsonous acid + monomethylarsonic acid + dimethylarsinic acid (the enzyme methylates arsenite to dimethylarsinic acid as an end product and produces monomethylarsonous acid and monomethylarsonic acid as intermediates) [Hamdi 2012]
Inhibitors (-) in Danio rerio: arsenite (the enzyme activity is completely inhibited by elevated concentrations of the substrate arsenite (0.2 mM)) [Hamdi 2012]; Selenite (addition of selenite at 1:10 molar ratio with arsenite in the reaction mixture completely abolishes the arsenic methylation) [Hamdi 2012]
Source tissue in Danio rerio: brain [Hamdi 2012]; eye [Hamdi 2012]; gill [Hamdi 2012]; heart [Hamdi 2012]; intestine (prominent expression in intestine) [Hamdi 2012]; kidney [Hamdi 2012]; liver (most prominent expression in liver) [Hamdi 2012]; the enzyme is universally expressed in zebrafish tissues [Hamdi 2012]; muscle [Hamdi 2012]; skin [Hamdi 2012]
Variants in Danio rerio: C165S (inactive) [Hamdi 2012]; C210S (inactive) [Hamdi 2012]
Subunits in Danio rerio: x * 80000, SDS-PAGE [Hamdi 2012]
Molecular weight in Danio rerio: 80000 Da (x * 80000, SDS-PAGE) [Hamdi 2012]
Cloning in Danio rerio: expressed in Escherichia coli BL21 cells [Hamdi 2012]
Purification in Danio rerio: Ni-NTA column chromatography [Hamdi 2012]
Names used in Danio rerio: AS3MT [Hamdi 2012]; S-adenosylmethionine dependent arsenic methyltransferase [Hamdi 2012]

Protein in Cyanidioschyzon sp.: studied in [Marapakala 2012]; arsM (C0JV69) [Ajees 2012]
Natural substrates and products in Cyanidioschyzon sp.: S-adenosyl-L-methionine + arsenite -> S-adenosyl-L-homocysteine + methylarsonate [Ajees 2012]; S-adenosyl-L-methionine + methylarsonite -> S-adenosyl-L-homocysteine + dimethylarsinate [Ajees 2012]
Substrates and products in Cyanidioschyzon sp.: S-adenosyl-L-methionine + arsenite -> S-adenosyl-L-homocysteine + methylarsonate + dimethylarsinate + trimethylarsine (the first product, methylarsonate, undergoes a second round of methylation faster than it dissociates from the enzyme. The second product, dimethylarsinate, dissociates faster than it undergoes the third round of methylation to the third and final product, trimethylarsine) [Marapakala 2012]
Activators (+) in Cyanidioschyzon sp.: glutathione (As(III) SAM methyltransferase conducts three successive rounds of oxidative methylation, with the glutathione conjugates serving as metalloid donors to the enzyme) [Marapakala 2012]
Variants in Cyanidioschyzon sp.: C174A (the mutation leads to loss of As(III) methylation) [Marapakala 2012]; C224A (the mutation leads to loss of As(III) methylation) [Marapakala 2012]; C72A (the mutation leads to loss of As(III) methylation, but still shows trivalent methylarsenate methylation) [Marapakala 2012]; Y70W (the mutant exhibits metalloid binding) [Marapakala 2012]
Subunits in Cyanidioschyzon sp.: x * 44980, calculated from amino acid sequence [Ajees 2012]
Molecular weight in Cyanidioschyzon sp.: 44980 Da (x * 44980, calculated from amino acid sequence) [Ajees 2012]
Temperature optimum in Cyanidioschyzon sp.: 60-70 °C [Marapakala 2012]
Crystal structure in Cyanidioschyzon sp.: hanging drop vapor diffusion method, using 20% (w/v) polyethylene glycol 3000, 0.1 M Tris-HCl, pH 7.0, containing 0.2 M calcium acetate [Ajees 2012]
Cloning in Cyanidioschyzon sp.: expressed in Escherichia coli BL21(DE3) cells [Marapakala 2012, Ajees 2012]
Purification in Cyanidioschyzon sp.: Ni-NTA column chromatography [Marapakala 2012]
Names used in Cyanidioschyzon sp.: ArsM [Marapakala 2012, Ajees 2012]; As(III) S-adenosylmethionine methyltransferase [Marapakala 2012, Ajees 2012]; As(III) SAM methyltransferase [Marapakala 2012]; ArsM7B [Ajees 2012]

Protein in Oryctolagus cuniculus: studied in [Zakharyan 1996, Zakharyan 1995]
Natural substrates and products in Oryctolagus cuniculus: S-adenosyl-L-methionine + arsenite -> S-adenosyl-L-homocysteine + methylarsonate [Zakharyan 1996, Zakharyan 1995]
Cofactors in Oryctolagus cuniculus: S-adenosyl-L-methionine [Zakharyan 1996, Zakharyan 1995]
Activators (+) in Oryctolagus cuniculus: dithiothreitol [Zakharyan 1995]; glutathione [Zakharyan 1995]; L-cysteine [Zakharyan 1995]
Inhibitors (-) in Oryctolagus cuniculus: HgCl2 [Zakharyan 1995]; selenate (more than 1 mM selenate necessary for 50% inhibition) [Zakharyan 1995]; Selenite (50% inhibition with 0.0126 mM selinite) [Zakharyan 1995]
KM in Oryctolagus cuniculus: 0.006 mM for arsenite [Zakharyan 1996]
Specific activity in Oryctolagus cuniculus: 0.00000167 µmol/min/mg [Zakharyan 1995]
Localisation in Oryctolagus cuniculus: cytosol [Zakharyan 1996, Zakharyan 1995]
Source tissue in Oryctolagus cuniculus: liver [Zakharyan 1996]
Molecular weight in Oryctolagus cuniculus: 60000 Da (gel filtration) [Zakharyan 1995]
pH optimum in Oryctolagus cuniculus: 6.8 (optimum if enzyme activity is measured in crude extracts) [Zakharyan 1995]; 8.2 [Zakharyan 1995]
Purification in Oryctolagus cuniculus: DEAE cellulose, ammonium sulfate precipitation, Sephadex G-200, Sephadex G-100, 2000fold purification [Zakharyan 1995]

Protein in Tetrahymena pyriformis: studied in [Ye 2014]
Natural substrates and products in Tetrahymena pyriformis: besides methylarsonate and dimethylarsinate, the enzyme also produces trimethylarsenite and dimethylarsine gases [Ye 2014]; S-adenosyl-L-methionine + arsenite -> S-adenosyl-L-homocysteine + methylarsonate [Ye 2014]; S-adenosyl-L-methionine + methylarsonite -> S-adenosyl-L-homocysteine + dimethylarsinate [Ye 2014]
Subunits in Tetrahymena pyriformis: x * 30000, His-tagged enzyme, SDS-PAGE [Ye 2014]; x * 35400, His-tagged enzyme, calculated from amino acid sequence [Ye 2014]
Molecular weight in Tetrahymena pyriformis: 30000 Da (x * 30000, His-tagged enzyme, SDS-PAGE) [Ye 2014]; 35400 Da (x * 35400, His-tagged enzyme, calculated from amino acid sequence) [Ye 2014]
pH optimum in Tetrahymena pyriformis: 7.5 [Ye 2014]
Temperature range in Tetrahymena pyriformis: 16-37 °C (purified enzyme converts almost all arsenite to dimethylarsinate at temperatures of 1637°C in pH 7.5 buffer, while at higher temperatures the rate of arsenite transformation is reduced) [Ye 2014]
Cloning in Tetrahymena pyriformis: expressed in Escherichia coli DH5alpha and AW3110 cells [Ye 2014]
Purification in Tetrahymena pyriformis: HisTrap column chromatography [Ye 2014]
Names used in Tetrahymena pyriformis: arsenite methyltransferase [Ye 2014]; ArsM [Ye 2014]; As(III) methyltransferase [Ye 2014]

Protein in Bacillus sp. CX-1: A0A2P1M875 [Huang 2018]
Substrates and products in Bacillus sp. CX-1: S-adenosyl-L-methionine + arsenite -> S-adenosyl-L-homocysteine + methylarsonate [Huang 2018]; S-adenosyl-L-methionine + methylarsonite -> S-adenosyl-L-homocysteine + dimethylarsinate [Huang 2018]
Activators (+) in Bacillus sp. CX-1: glutathione (ArsM is able to methylate As(III) in the presence of Cys without glutathione. In contrast, ArsM is not able to methylate As(III) in the presence of tris(2-carboxyethyl)phosphine without GSH) [Huang 2018]
Function in Bacillus sp. CX-1: physiological function (expression of ArsM confers resistance to an As(III)-hypersensitive strain of Escherichia coli) [Huang 2018]
Expression in Bacillus sp. CX-1: enzyme is constitutively expressed [Huang 2018]
Variants in Bacillus sp. CX-1: C10S (activtiy similar to wild-type) [Huang 2018]; C10S/C11S/C193S/C268S (mutant dispays activity) [Huang 2018]; C11S (activity similar to wild-type) [Huang 2018]; C145S (loss of catalytic activity) [Huang 2018]; C193S (activity similar to wild-type) [Huang 2018]; C195S (loss of catalytic activity) [Huang 2018]; C268S (activity similar to wild-type) [Huang 2018]
Subunits in Bacillus sp. CX-1: x * 32000, calculated from sequence and SDS-PAGE, recombinant protein [Huang 2018]
Crystal structure in Bacillus sp. CX-1: homology modeling of structure. The two conserved cysteine residues Cys145 and Cys195 are in close propinquity and form an As(III) binding site. GSH forms the third ligand with As with the sulfur atom of GSH orienting toward the bound As(III) at approximately 2.4 A distance [Huang 2018]

Protein in Pseudomonas alcaligenes: arsM (U2ZU49) [Zhang 2015a]
Natural substrates and products in Pseudomonas alcaligenes: S-adenosyl-L-methionine + arsenite -> S-adenosyl-L-homocysteine + methylarsonate [Zhang 2015a]; S-adenosyl-L-methionine + methylarsonite -> S-adenosyl-L-homocysteine + dimethylarsinate (product: the enzyme also produces also produces dimethylarsine and trimethylarsine gases as by-products) [Zhang 2015a]
Function in Pseudomonas alcaligenes: malfunction (a gene disruption mutant loses arsenite methylation ability and becomes more sensitive to arsenite) [Zhang 2015a]; physiological function (the enzyme plays a role in arsenite methylation and detoxification of As3+) [Zhang 2015a]
Expression in Pseudomonas alcaligenes: up-regulated (the enzyme is expressed in the absence of As(3+), and the expression is further enhanced after 6 h by 0.04 mM As(3+) exposure) [Zhang 2015a]
Subunits in Pseudomonas alcaligenes: x * 38000, calculated from amino acid sequence [Zhang 2015a]
Molecular weight in Pseudomonas alcaligenes: 38000 Da (x * 38000, calculated from amino acid sequence) [Zhang 2015a]
pH optimum in Pseudomonas alcaligenes: 7.5 [Zhang 2015a]
Temperature optimum in Pseudomonas alcaligenes: 37 °C [Zhang 2015a]
Cloning in Pseudomonas alcaligenes: expressed in Escherichia coli BL21(DE3) cells [Zhang 2015a]
Purification in Pseudomonas alcaligenes: Ni-NTA column chromatography [Zhang 2015a]
Names used in Pseudomonas alcaligenes: arsenite S-adenosylmethionine methyltransferase [Zhang 2015a]; ArsM [Zhang 2015a]

Protein in Cricetinae: male golden syrian hamster [Wildfang 1998]
Natural substrates and products in Cricetinae: S-adenosyl-L-methionine + arsenite -> S-adenosyl-L-homocysteine + methylarsonate [Wildfang 1998]
Cofactors in Cricetinae: S-adenosyl-L-methionine [Wildfang 1998]
Activators (+) in Cricetinae: dithiothreitol (weak activation) [Wildfang 1998]; glutathione (a 4fold increase in glutathione concentration, 2 to 8 mM, leads to a 2fold increase in enzyme activity, reducing environment is required for enzyme activity) [Wildfang 1998]; L-cysteine (activates stronger than glutathione) [Wildfang 1998]
KM in Cricetinae: 0.002 mM for arsenite [Wildfang 1998]
Specific activity in Cricetinae: 0.0000000283 µmol/min/mg [Wildfang 1998]
Localisation in Cricetinae: cytosol [Wildfang 1998]
Source tissue in Cricetinae: liver [Wildfang 1998]
Molecular weight in Cricetinae: 46000 Da (gel filtration) [Wildfang 1998]
pH optimum in Cricetinae: 7.6 [Wildfang 1998]
Purification in Cricetinae: DEAE anion exchange chromatography, Sephadex G-200, High Q anion exchange chromatographie, 40fold purification [Wildfang 1998]

Protein in Macaca mulatta: rhesus monkey [Zakharyan 1996]; studied in [Wildfang 2001]
Natural substrates and products in Macaca mulatta: S-adenosyl-L-methionine + arsenite -> S-adenosyl-L-homocysteine + methylarsonate [Zakharyan 1996]
Cofactors in Macaca mulatta: S-adenosyl-L-methionine [Zakharyan 1996]
KM in Macaca mulatta: 0.006 mM for arsenite [Zakharyan 1996]
Specific activity in Macaca mulatta: 0.00000128 µmol/min/mg [Zakharyan 1996]; 0.0000000037 µmol/min/mg [Wildfang 2001]
Localisation in Macaca mulatta: cytosol [Zakharyan 1996]
Source tissue in Macaca mulatta: liver [Zakharyan 1996, Wildfang 2001]
pH optimum in Macaca mulatta: 8 (little activity at pH 7.0) [Zakharyan 1996]
Purification in Macaca mulatta: DEAE-cellulose, Sephadex G-200, Sephadex G-100, anion exchange chromatographie [Zakharyan 1996]

Protein in Methanosarcina acetivorans: studied in [Wang 2014a]
Natural substrates and products in Methanosarcina acetivorans: S-adenosyl-L-methionine + arsenite -> S-adenosyl-L-homocysteine + methylarsonate [Wang 2014a]; S-adenosyl-L-methionine + methylarsonite -> S-adenosyl-L-homocysteine + dimethylarsinate [Wang 2014a]
Activators (+) in Methanosarcina acetivorans: coenzyme M [Wang 2014a]; dithiothreitol [Wang 2014a]; GSH [Wang 2014a]; homocysteine [Wang 2014a]
Cloning in Methanosarcina acetivorans: expressed in an arsenic-sensitive strain of Escherichia coli [Wang 2014a]
Names used in Methanosarcina acetivorans: arsenite methyltransferase [Wang 2014a]; ArsM [Wang 2014a]; [As(III)] methyltransferase [Wang 2014a]

Protein in Cyanidioschyzon sp. 5508: arsM (C0JV69) [Marapakala 2015, Huang 2015]
Substrates and products in Cyanidioschyzon sp. 5508: S-adenosyl-L-methionine + arsenite -> S-adenosyl-L-homocysteine + methylarsenate(III) [Marapakala 2015]; S-adenosyl-L-methionine + phenylarsenite -> S-adenosyl-L-homocysteine + phenylmethylarsenate(III) [Marapakala 2015]
Function in Cyanidioschyzon sp. 5508: physiological function (Bacillus subtilis 168 expressing ArsM converts most of the inorganic As in the medium into dimethylarsenate and trimethylarsine oxide within 48 h and volatizes substantial amounts of dimethylarsine and trimethylarsine. The rate of As methylation and volatilization increases with temperature from 37 to 50°C. When inoculated into an As-contaminated organic manure composted at 50°C, the modified strain significantly enhances As volatilization) [Huang 2015]
Variants in Cyanidioschyzon sp. 5508: C44A (mutant is unable to methylate arsenic(III) but retains the ability to methylate methylarsenate) [Marapakala 2015]; C44A/C72A (mutant is unable to methylate arsenic(III) but retains the ability to methylate methylarsenate) [Marapakala 2015]
Crystal structure in Cyanidioschyzon sp. 5508: structure with the bound aromatic arsenicals phenylarsenite at 1.80 A resolution and reduced roxarsone at 2.25 A resolution. Compounds are bound to conserved residues C174 and C224. A loop containing Cys44 and Cys72 shifts by nearly 6.5 A in the arsenic(III)-bound structures compared with the SAM-bound structure [Marapakala 2015]
Cloning in Cyanidioschyzon sp. 5508: expression of a mutant lacking 31 residues from the N-terminus and 28 residues from the C-terminus [Marapakala 2015]; codon-optimized expression in Bacillus subtilis [Huang 2015]
Application in Cyanidioschyzon sp. 5508: degradation (Bacillus subtilis 168 expressing ArsM converts most of the inorganic As in the medium into dimethylarsenate and trimethylarsine oxide within 48 h and volatizes substantial amounts of dimethylarsine and trimethylarsine. The rate of As methylation and volatilization increases with temperature from 37 to 50°C. When inoculated into an As-contaminated organic manure composted at 50°C, the modified strain significantly enhances As volatilization) [Huang 2015]
Names used in Cyanidioschyzon sp. 5508: ArsM [Huang 2015]

Protein in Bos taurus: AS3MT (Q58DQ0) (AS3MT (Q58DQ0): gene arsM) [Thomas 2007]
Reaction and mechanism in Bos taurus: S-adenosyl-L-methionine + arsenite = S-adenosyl-L-homocysteine + methylarsonate (reaction modelling, overview) [Thomas 2007]
Natural substrates and products in Bos taurus: enzyme evolutionary analysis [Thomas 2007]
Substrates and products in Bos taurus: S-adenosyl-L-methionine + arsenite -> S-adenosyl-L-homocysteine + methylarsonate [Thomas 2007]
Cofactors in Bos taurus: S-adenosyl-L-methionine [Thomas 2007]
Cloning in Bos taurus: gene arsM, DNA and amino acid sequence determination and analysis, sequence comparisons, phylogenetic analysis, genotype-phenotype correlations for arsenic methylation and AS3MT [Thomas 2007]
Names used in Bos taurus: arsenic (+3 oxidation state) methyltransferase [Thomas 2007]; ArsM protein [Thomas 2007]; AS3MT [Thomas 2007]

Protein in Ciona intestinalis / Gallus gallus / Oncorhynchus mykiss / Pan troglodytes: gene arsM [Thomas 2007]
Reaction and mechanism in Ciona intestinalis / Gallus gallus / Oncorhynchus mykiss / Pan troglodytes: S-adenosyl-L-methionine + arsenite = S-adenosyl-L-homocysteine + methylarsonate (reaction modelling, overview) [Thomas 2007]
Natural substrates and products in Ciona intestinalis / Gallus gallus / Oncorhynchus mykiss / Pan troglodytes: enzyme evolutionary analysis [Thomas 2007]
Substrates and products in Ciona intestinalis / Gallus gallus / Oncorhynchus mykiss / Pan troglodytes: S-adenosyl-L-methionine + arsenite -> S-adenosyl-L-homocysteine + methylarsonate [Thomas 2007]
Cofactors in Ciona intestinalis / Gallus gallus / Oncorhynchus mykiss / Pan troglodytes: S-adenosyl-L-methionine [Thomas 2007]
Cloning in Ciona intestinalis / Gallus gallus / Oncorhynchus mykiss / Pan troglodytes: gene arsM, DNA and amino acid sequence determination and analysis, sequence comparisons, phylogenetic analysis, genotype-phenotype correlations for arsenic methylation and AS3MT [Thomas 2007]
Names used in Ciona intestinalis / Gallus gallus / Oncorhynchus mykiss / Pan troglodytes: arsenic (+3 oxidation state) methyltransferase [Thomas 2007]; ArsM protein [Thomas 2007]; AS3MT [Thomas 2007]

Protein in Strongylocentrotus purpuratus: gene arsM [Thomas 2007]
Reaction and mechanism in Strongylocentrotus purpuratus: S-adenosyl-L-methionine + arsenite = S-adenosyl-L-homocysteine + methylarsonate (reaction modelling, overview) [Thomas 2007]
Natural substrates and products in Strongylocentrotus purpuratus: enzyme evolutionary analysis [Thomas 2007]
Cofactors in Strongylocentrotus purpuratus: S-adenosyl-L-methionine [Thomas 2007]
Cloning in Strongylocentrotus purpuratus: gene arsM, DNA and amino acid sequence determination and analysis, sequence comparisons, phylogenetic analysis, genotype-phenotype correlations for arsenic methylation and AS3MT [Thomas 2007]
Names used in Strongylocentrotus purpuratus: arsenic (+3 oxidation state) methyltransferase [Thomas 2007]; ArsM protein [Thomas 2007]; AS3MT [Thomas 2007]

Protein in Arthrospira platensis: studied in [Guo 2016]
Substrates and products in Arthrospira platensis: upon incubation with arsenite, dimethylarsinate and a small amount of methylarsinate are detected in the reaction system within 0.5 h [Guo 2016]; S-adenosyl-L-methionine + arsenite -> S-adenosyl-L-homocysteine + methylarsenate [Guo 2016]; S-adenosyl-L-methionine + methylarsinate -> S-adenosyl-L-homocysteine + dimethylarsinate [Guo 2016]
Variants in Arthrospira platensis: C186S (mutation abolishes the capability of As(III) methylation) [Guo 2016]; C238S (mutation abolishes the capability of As(III) methylation) [Guo 2016]; C59S (mutation abolishes the capability of As(III) methylation) [Guo 2016]
Names used in Arthrospira platensis: ArsM [Guo 2016]

Protein in Clostridium sp.: arsM (A0A0D3MJQ5) [Wang 2015]
Natural substrates and products in Clostridium sp.: S-adenosyl-L-methionine + arsenite -> S-adenosyl-L-homocysteine + methylarsonate [Wang 2015]; S-adenosyl-L-methionine + methylarsonite -> S-adenosyl-L-homocysteine + dimethylarsinate [Wang 2015]
Subunits in Clostridium sp.: x * 29060, calculated from amino acid sequence [Wang 2015]
Molecular weight in Clostridium sp.: 29060 Da (x * 29060, calculated from amino acid sequence) [Wang 2015]
Cloning in Clostridium sp.: expressed in the arsenite-sensitive Escherichia coli strain AW3110(DE3) [Wang 2015]
Names used in Clostridium sp.: ArsM [Wang 2015]

Protein in Macaca fascicularis: studied in [Wildfang 2001]
Specific activity in Macaca fascicularis: 0.0000000012 µmol/min/mg [Wildfang 2001]
Source tissue in Macaca fascicularis: liver [Wildfang 2001]

Protein in Macaca nemestrina: studied in [Wildfang 2001]
Specific activity in Macaca nemestrina: 0.0000000016 µmol/min/mg [Wildfang 2001]
Source tissue in Macaca nemestrina: liver [Wildfang 2001]

Protein in Rhodopseudomonas palustris CGA009: studied in [Qin 2006]
Natural substrates and products in Rhodopseudomonas palustris CGA009: S-adenosyl-L-methionine + arsenite -> S-adenosyl-L-homocysteine + methylarsonate (methylation of environmental arsenic by conversion to soluble and gaseous methylated species is a detoxifying process that may contribute to global cycling of arsenic) [Qin 2006]
Substrates and products in Rhodopseudomonas palustris CGA009: S-adenosyl-L-methionine + arsenite -> S-adenosyl-L-homocysteine + methylarsonate (ArsM catalyzes the formation of a number of methylated intermediates from arsenite, with trimethylarsine as the end product) [Qin 2006]

Protein in Pseudomonas alcaligenes NBRC 14159: arsM (U2ZU49) [Zhang 2015a]
Natural substrates and products in Pseudomonas alcaligenes NBRC 14159: S-adenosyl-L-methionine + arsenite -> S-adenosyl-L-homocysteine + methylarsonate [Zhang 2015a]; S-adenosyl-L-methionine + methylarsonite -> S-adenosyl-L-homocysteine + dimethylarsinate (product: the enzyme also produces also produces dimethylarsine and trimethylarsine gases as by-products) [Zhang 2015a]

Protein in Clostridium sp. BXM: arsM (A0A0D3MJQ5) [Wang 2015]
Natural substrates and products in Clostridium sp. BXM: S-adenosyl-L-methionine + arsenite -> S-adenosyl-L-homocysteine + methylarsonate [Wang 2015]; S-adenosyl-L-methionine + methylarsonite -> S-adenosyl-L-homocysteine + dimethylarsinate [Wang 2015]

Protein in no activity in Cavia porcellus: studied in [Healy S.M.; Zakharyan 1997]
Organism in no activity in Cavia porcellus: guinea pig [Healy S.M.; Zakharyan 1997]

Protein in no activity in Callithrix jacchus: marmoset monkey [Zakharyan 1996]; studied in [Wildfang 2001]

Protein in no activity in Saguinus oedipus: tamarin monkeys [Zakharyan 1996]; studied in [Wildfang 2001]

Protein in no activity in Aotus sp. / no activity in Cheirogaleus medius / no activity in Daubentonia madagascariensis / no activity in Galago senegalensis / no activity in Gorilla gorilla / no activity in Lemur catta / no activity in Nycticebus coucang / no activity in Pan troglodytes / no activity in Papio cynocephalus / no activity in Pongo pygmaeus / no activity in Propithecus verreauxi / Saimiri sp.: studied in [Wildfang 2001]

Protein in no activity in Caenorhabditis elegans / no activity in Drosophila melanogaster: studied in [Thomas 2007]

References:
[Wildfang 1998] Wildfang, E.; Zakharyan, R.A.; Aposhian, H.V. Enzymatic methylation of arsenic compounds. VI. Characterization of hamster liver arsenite and methylarsonic acid methyltransferase activities in vitro (1998), Toxicol. Appl. Pharmacol., 152, 366-375.
[Healy S.M.; Zakharyan 1997] Healy S.M.; Zakharyan, R.A.; Aposhian, H.V. Enzymatic methylation of arsenic compounds. VI. In vitro and in vivo deficiency of the methylation of arsenite and monomethylarsonic acid in the guinea pig (1997), Mutat. Res., 386, 229-239.
[Zakharyan 1996] Zakharyan, R.A.; Wildfang, E.; Aposhian, H.V. Enzymatic methylation of arsenic compoundes. The marmoset and tamarin, but not the rhesus monkeys are deficient in methyltransferases that methylate inorganic compounds (1996), Toxicol. Appl. Pharmacol., 140, 77-84.
[Zakharyan 1995] Zakharyan, R.; Wu, Y.; Bogdan, G.M.; Aposhian, H.V. Enzymatic methylation of arsenic compounds: assay, partial purification, and properties of arsenite methyltransferase and monomethylarsonic acid methyltransferase of rabbit liver (1995), Chem. Res. Toxicol., 8, 1029-1038.
[Wildfang 2001] Wildfang, E.; Radabaugh, T.R.; Vasken Aposhian, H. Enzymatic methylation of arsenic compounds. IX. Liver arsenite methyltransferase and arsenate reductase activities in primates (2001), Toxicology, 168, 213-221.
[Thomas 2007] Thomas, D.J.; Li, J.; Waters, S.B.; Xing, W.; Adair, B.M.; Drobna, Z.; Devesa, V.; Styblo, M. Arsenic (+3 oxidation state) methyltransferase and the methylation of arsenicals (2007), Exp. Biol. Med., 232, 3-13.
[Qin 2006] Qin, J.; Rosen, B.P.; Zhang, Y.; Wang, G.; Franke, S.; Rensing, C. Arsenic detoxification and evolution of trimethylarsine gas by a microbial arsenite S-adenosylmethionine methyltransferase (2006), Proc. Natl. Acad. Sci. USA, 103, 2075-2080.
[Yuan 2008] Yuan, C.; Lu, X.; Qin, J.; Rosen, B.P.; Le, X.C. Volatile arsenic species released from Escherichia coli expressing the AsIII S-adenosylmethionine methyltransferase gene (2008), Environ. Sci. Technol., 42, 3201-3206.
[Marapakala 2012] Marapakala, K.; Qin, J.; Rosen, B.P. Identification of catalytic residues in the As(III) S-adenosylmethionine methyltransferase (2012), Biochemistry, 51, 944-951.
[Hamdi 2012] Hamdi, M.; Yoshinaga, M.; Packianathan, C.; Qin, J.; Hallauer, J.; McDermott, J.R.; Yang, H.C.; Tsai, K.J.; Liu, Z. Identification of an S-adenosylmethionine (SAM) dependent arsenic methyltransferase in Danio rerio (2012), Toxicol. Appl. Pharmacol., 262, 185-193.
[Zhang 2015a] Zhang, J.; Cao, T.; Tang, Z.; Shen, Q.; Rosen, B.P.; Zhao, F.J. Arsenic methylation and volatilization by arsenite S-adenosylmethionine methyltransferase in Pseudomonas alcaligenes NBRC14159 (2015), Appl. Environ. Microbiol., 81, 2852-2860.
[Ye 2014] Ye, J.; Chang, Y.; Yan, Y.; Xiong, J.; Xue, X.M.; Yuan, D.; Sun, G.X.; Zhu, Y.G.; Miao, W. Identification and characterization of the arsenite methyltransferase from a protozoan, Tetrahymena pyriformis (2014), Aquat. Toxicol., 149, 50-57.
[Ajees 2012] Ajees, A.A.; Marapakala, K.; Packianathan, C.; Sankaran, B.; Rosen, B.P. Structure of an As(III) S-adenosylmethionine methyltransferase: insights into the mechanism of arsenic biotransformation (2012), Biochemistry, 51, 5476-5485.
[Wang 2014a] Wang, P.P.; Sun, G.X.; Zhu, Y.G. Identification and characterization of arsenite methyltransferase from an archaeon, Methanosarcina acetivorans C2A (2014), Environ. Sci. Technol., 48, 12706-12713.
[Wang 2015] Wang, P.P.; Bao, P.; Sun, G.X. Identification and catalytic residues of the arsenite methyltransferase from a sulfate-reducing bacterium, Clostridium sp. BXM (2015), FEMS Microbiol. Lett., 362(4), 1-8.
[Huang 2012] Huang, L.; Yu, F.; Xu, C.; Tang, L.; He, J. Crystallization and preliminary X-ray crystallographic analysis of the arsenic (III) S-adenosylmethionine methyltransferase from Rhodopseudanonas palustris (2012), He Jishu Nuclear Techniques, 35, 326-330.
[Marapakala 2015] Marapakala, K.; Packianathan, C.; Ajees, A.A.; Dheeman, D.S.; Sankaran, B.; Kandavelu, P.; Rosen, B.P. A disulfide-bond cascade mechanism for arsenic(III) S-adenosylmethionine methyltransferase (2015), Acta Crystallogr. Sect. D, 71, 505-515 .
[Huang 2015] Huang, K.; Chen, C.; Shen, Q.; Rosen, B.P.; Zhao, F.J. Genetically engineering Bacillus subtilis with a heat-resistant arsenite methyltransferase for bioremediation of arsenic-contaminated organic waste (2015), Appl. Environ. Microbiol., 81, 6718-6724 .
[Guo 2016] Guo, Y.; Xue, X.; Yan, Y.; Zhu, Y.; Yang, G.; Ye, J. Arsenic methylation by an arsenite S-adenosylmethionine methyltransferase from Spirulina platensis (2016), J. Environ. Sci. (China), 49, 162-168 .
[Huang 2018] Huang, K.; Xu, Y.; Packianathan, C.; Gao, F.; Chen, C.; Zhang, J.; Shen, Q.; Rosen, B.P.; Zhao, F.J. Arsenic methylation by a novel ArsM As(III) S-adenosylmethionine methyltransferase that requires only two conserved cysteine residues (2018), Mol. Microbiol., 107, 265-276 .